Automatic matches of the figure's words to Homo sapiens gene names (unchecked): IL36A, IL36B, MYD88
Automatic matches of the figure's words to Mus musculus gene names (unchecked): Il36a, Il36b, Myd88, Apk

Caption: Schematic depiction of downstream mediators of the IL-36 signaling pathway. The IL-36 agonists bind to IL-36 receptor while recruiting IL-1RAcp to form a heterodimeric receptor complex. MyD88 binds to the intracellular domains of the IL-36 receptor complex and IRAKs are recruited to the complex. Activation of the MAPK pathway leads to IκB degradation and NF-κB activation. AP-1 and NF-κB translocate to the nucleus to activate target gene expression. IL-36Ra binds to IL-36R preventing the assembly of functional IL-36 receptor complexes inhibiting activation of the signaling pathway.
Paper: Function and Regulation of IL-36 Signaling in Inflammatory Diseases and Cancer Development. Dawn Queen, et al. Front Cell Dev Biol. 2019;7:317. PMC6904269, F3
Pathway figure: Schematic depiction of downstream mediators of the IL-36 signaling pathway
